bacilysin biosynthesis

10 reactions in ModelSEED biochemistry, ordered through shared intermediates.

1. Chorismate pyruvatemutase (rxn01256): Chorismate => Prephenate. EC 5.4.99.5
2. unnamed reaction (rxn41907): H+ + Prephenate => CO2 + 3-[(4R)-4-hydroxycyclohexa-1,5-dien-1-yl]-2-oxopropanoate. EC 4.1.1.100
3. unnamed reaction (rxn43772): 3-[(4R)-4-hydroxycyclohexa-1,5-dien-1-yl]-2-oxopropanoate <=> 3-[(1E,4R)-4-hydroxycyclohex-2-en-1-ylidene]-2-oxopropanoate. dG'0 3.5 +/- 0.4 kcal/mol (eQuilibrator)
4. unnamed reaction (rxn44787): O2 + Donor-H2 + 3-[(1E,4R)-4-hydroxycyclohex-2-en-1-ylidene]-2-oxopropanoate <=> H2O + Acceptor + 3-[(2E,5R)-5-hydroxy-7-oxabicyclo[4.1.0]heptan-2-ylidene]-2-oxopropanoate
5. unnamed reaction (rxn42793): 3-[(2E,5R)-5-hydroxy-7-oxabicyclo[4.1.0]heptan-2-ylidene]-2-oxopropanoate <=> 3-[(2Z,5R)-5-hydroxy-7-oxabicyclo[4.1.0]heptan-2-ylidene]-2-oxopropanoate. EC 5.3.3.19; dG'0 0.0 +/- 0.0 kcal/mol (eQuilibrator)
6. unnamed reaction (rxn42115): L-Phenylalanine + 3-[(2S,5R)-5-hydroxy-7-oxabicyclo[4.1.0]heptan-2-yl]-2-oxopropanoate <=> Phenylpyruvate + (2S)-2-amino-3-[(1R,2S,5R,6S)-5-hydroxy-7-oxabicyclo[4.1.0]heptan-2-yl]propanoate. dG'0 1.6 +/- 0.7 kcal/mol (eQuilibrator)
7. unnamed reaction (rxn41949): NAD + (2S)-2-amino-3-[(1R,2S,5R,6S)-5-hydroxy-7-oxabicyclo[4.1.0]heptan-2-yl]propanoate <=> NADH + H+ + 3-[(1R,2S,6R)-5-oxo-7-oxabicyclo[4.1.0]hept-2-yl]-L-alanine. EC 1.1.1.385; dG'0 2.2 +/- 0.4 kcal/mol (eQuilibrator)
8. unnamed reaction (rxn46808): ATP + L-Alanine + 3-[(1R,2S,6R)-5-oxo-7-oxabicyclo[4.1.0]hept-2-yl]-L-alanine <=> ADP + Phosphate + H+ + KM 208. EC 6.3.2.49; dG'0 -4.2 +/- 0.6 kcal/mol (eQuilibrator)
9. unnamed reaction (rxn44236): NAD-P-OR-NOP + 3-[(2S,5R)-5-hydroxy-7-oxabicyclo[4.1.0]heptan-2-yl]-2-oxopropanoate <=> H+ + NADH-P-OR-NOP + 3-[(2E,5R)-5-hydroxy-7-oxabicyclo[4.1.0]heptan-2-ylidene]-2-oxopropanoate. EC 1.3.1.aa
10. unnamed reaction (rxn47174): NAD-P-OR-NOP + 3-[(2S,5R)-5-hydroxy-7-oxabicyclo[4.1.0]heptan-2-yl]-2-oxopropanoate <=> H+ + NADH-P-OR-NOP + 3-[(2Z,5R)-5-hydroxy-7-oxabicyclo[4.1.0]heptan-2-ylidene]-2-oxopropanoate

Classes: Antibiotic Biosynthesis; Secondary Metabolite Biosynthesis